Ingenuity Pathway Analysis (IPA)‐based plausibility analysis of candidate single nucleotide polymorphisms (SNPs)
Development of an Integrated Platform Using Multidisciplinary Real‐World Data to Facilitate Biomarker Discovery for Medical Products. Stefan Dabic, et al. Clin Transl Sci. 2020 Jan;13(1):98-109. PMC6951466, F4

Ingenuity Pathway Analysis (IPA)‐based plausibility analysis of candidate single nucleotide polymorphisms (SNPs). (a) Gene functions potentially relevant to bone tissue remodeling and modification by hormonal and metabolic factors. The network was created using IPA knowledge base and IPA core analysis tool and was based on known gene/protein interactions of the genes harboring candidate SNPs. The demonstrated gene/protein‐related functions and conditions (with P values ranging from 8.15E‐09 to 1.03E‐05) were selected based on their possible relevance to bone tissue changes and metabolism. Different molecule shapes reflect IPA labels for different gene categories; the arrowed dash lines point at the pathways associated with individual genes/proteins. GNAS‐related functions and conditions are highlighted in blue. (b) Gene pathways potentially relevant to bone tissue remodeling and modification by hormonal and metabolic factors. The network was created using IPA knowledge base and IPA core analysis, which was based on known interactions of the genes harboring candidate SNPs. The demonstrated canonical pathways (CP), biomarker (BM) functions, or toxicological (Tx) processes were selected based on their possible relevance to bone tissue changes and metabolism. Different molecule shapes reflect IPA labels for gene/chemical categories. Solid and dash lines reflect direct and indirect interactions, respectively; arrows indicate the direction of interactions, such as activation or inhibition. As an identified upstream regulator, beta‐estradiol is capable of regulating expression of almost all network genes (except GNAS) as its downstream targets. A more detailed analysis of GNAS interactions (as highlighted in blue) shows that GNAS is interconnected with both shown lipid species and is particularly capable of affecting cholesterol levels. GNAS and ADRB2 proteins are known to interact directly, and ADRB2 is capable of regulating GNAS protein expression, activation, and localization as well as GNAS binding to GTP. In addition to being part of cAMP/G‐protein coupled receptor signaling, GNAS is connected to metabolic (PPARα/RXRα activation) and male sex hormone‐related regulation (androgen signaling) as well as to proinflammatory cytokine‐mediated pathways (signaling in macrophages). ADRB2, β2‐adrenergic receptor 2; LEPR, leptin receptor.

Candidate Homo sapiens genes, from OCR of the figure and alias matching: LEPR, ADRB2, AGTR1, RET, GNAS, PLAU, MMP2, CP, CCR5, RXRA, PPARA
